Compound: 14,15-EET
KEGG compound C14771
Also called: (5Z,8Z,11Z)-14,15-Epoxyeicosa-5.8.11-trienoic acid; (5Z,8Z,11Z)-14,15-Epoxyicosa-5.8.11-trienoic acid

Properties:
* Formula: C20H32O3
* Exact mass: 320.2351
* Mol weight: 320.47

Reactions:
* Arachidonate + Oxygen + NADPH + H+ <=> 14,15-EET + NADP+ + H2O (R07048, EC 1.14.14.1, 1.14.14.-)
* 14,15-EET + H2O <=> 14,15-DHET (R07108, EC 3.3.2.10)

Pathways:
* Arachidonic acid metabolism (map00590)
* Metabolic pathways (map01100)
* Vascular smooth muscle contraction (map04270)
* Serotonergic synapse (map04726)

Classification:
* Lipids > FA  Fatty acyls > FA03 Eicosanoids > FA0308 Epoxyeicosatrienoic acids

Cross-references:
* PubChem: 17395769
* ChEBI: 34157
* LIPIDMAPS: LMFA03080005
* J-GLOBAL: J185.460G
